Pathway: L-histidine biosynthesis
Organism: Roseiflexus castenholzii (strain DSM 13941 / HLO8)

Class: Amino-acid biosynthesis

Sub-pathway: L-histidine from 5-phospho-alpha-D-ribose 1-diphosphate
Step 4 of 9: 1-(5-phosphoribosyl)-5-[(5-phosphoribosylamino)methylideneamino] imidazole-4-carboxamide isomerase, gene hisA (Rcas_2920), UniProt A7NN50, EC 5.3.1.16
  1-(5-phospho-beta-D-ribosyl)-5-[(5-phospho-beta-D-ribosylamino)methylideneamino]imidazole-4-carboxamide = 5-[(5-phospho-1-deoxy-D-ribulos-1-ylimino)methylamino]-1-(5-phospho-beta-D-ribosyl)imidazole-4-carboxamide [RHEA:15469]
  Location: Cytoplasm
  Evidence for the pathway: by sequence model
Step 6 of 9: Imidazoleglycerol-phosphate dehydratase, gene hisB (Rcas_3958), UniProt A7NQZ5, EC 4.2.1.19
  D-erythro-1-(imidazol-4-yl)glycerol 3-phosphate = 3-(imidazol-4-yl)-2-oxopropyl phosphate + H2O [RHEA:11040]
  Location: Cytoplasm
  Evidence for the pathway: by sequence model
Step 7 of 9: Histidinol-phosphate aminotransferase, gene hisC (Rcas_0200), UniProt A7NFV2, EC 2.6.1.9
  L-histidinol phosphate + 2-oxoglutarate = 3-(imidazol-4-yl)-2-oxopropyl phosphate + L-glutamate [RHEA:23744]
  Cofactors: pyridoxal 5'-phosphate
  Evidence for the pathway: by sequence model
